Altered ion channel activity leading impaired heart function
Adverse outcome pathway 104, AOP-Wiki. Short name: chemical-induced arrthymias

Events in order:
1. Molecular initiating event: impaired, ion channels [cellular level]
2. Key event: Altered, Action Potential [cellular level]
3. Key event: Increased, cardiac arrthymia [organ level]
4. Adverse outcome: Increased Mortality [population level]

Causal links:
- impaired, ion channels -> Altered, Action Potential (adjacent)
- Altered, Action Potential -> Increased, cardiac arrthymia (adjacent)
- Increased, cardiac arrthymia -> Increased Mortality (adjacent)

Life stages: All life stages
Sex: Unspecific

Regulatory relevance (Increased Mortality):
Increased mortality is one of the most common regulatory assessment endpoints, along with reduced growth and reduced reproduction.